Pathway figure: Amino acid metabolism during liver repair and regeneration
Paper: Molecular mechanisms in liver repair and regeneration: from physiology to therapeutics. Xiao Ma, et al. Signal Transduct Target Ther. 2025;10(NA). PMC11806117, F7
Candidate Homo sapiens genes, from OCR of the figure and alias matching: EGFR, GLS, FOXO1, CCND1, FASN

Caption: Amino acid metabolism during liver repair and regeneration. Amino acid metabolism involves multiple intracellular and extracellular pathways in different cell subsets. The arrows indicate upregulation or activation, and the T-arrows indicate downregulation or inhibition. TG2 transglutaminase 2, ADR adrenergic receptor, EGFR epidermal growth factor receptor, cAMP cyclic adenosine monophosphate, PKA protein kinase A, AC adenylate cyclase, HSL hormone-sensitive lipase, ATGL adipose triglyceride lipase, CPT1 carnitine palmitoyltransferase 1, TCA tricarboxylic acid, αKG α-ketoglutarate, GLS glutaminase, mTORC1 mammalian target of rapamycin complex 1, S6K1 S6 kinase 1, GCN5L1 general control of amino acid synthesis 5 like 1, FASN fatty acid synthase, FOXO1 forkhead box protein O1, AKT protein kinase B, PEPCK phosphoenolpyruvate carboxykinase, FBPase fructose bisphosphatase GP glycogen phosphorylase, G6P glucose 6-phosphate, G6Pase glucose 6-phosphatase. The figure was generated with BioRender (https://biorender.com)
